MNXR159290: 2-lysophosphatidylcholine O-acyl transferase (14:0/20:5(5Z,8Z,11Z,14Z,17Z))

Reaction: 1-14:0-2-lysophosphatidylcholine (MNXM1091648) + (5Z,8Z,11Z,14Z,17Z)-eicosapentaenoyl-CoA (MNXM1105681) = Phosphatidylcholine(14:0/20:5(5Z,8Z,11Z,14Z,17Z)) (MNXM1093714) + CoA (MNXM727276)
Not balanced or not checked.

The same reaction in each source database:
- BiGG LPCAT_MYRS_EPA_sn2_c (2-lysophosphatidylcholine O-acyl transferase (14:0/20:5(5Z,8Z,11Z,14Z,17Z))): Coenzyme A + Phosphatidylcholine(14:0/20:5(5Z,8Z,11Z,14Z,17Z)) = Timnodonyl coenzyme A + 1-14:0-2-lysophosphatidylcholine
